Organism: Homo sapiens
Source: CollecTRI2
Regulator class: DNA-binding transcription factor
Content: signed links from curated resources and from text mining of abstracts (ExTRI2); counts in brackets are statements of an increase or a decrease

Activated targets (16):
- ANGPT1 (angiopoietin 1): ExTRI2; PMID 18206867
- AR (androgen receptor): ExTRI2, GEREDB (8 up, 0 down); PMID 18581278, 15923603
- CDH1 (cadherin 1): ExTRI2; PMID 26257059
- EBF1 (EBF transcription factor 1): ExTRI2; PMID 22427636
- EFNB2 (ephrin B2): ExTRI2; PMID 18206867
- GDF10 (growth differentiation factor 10): ExTRI2; PMID 30240734
- GLI1 (GLI family zinc finger 1): ExTRI2; PMID 26959361
- HIF1A (hypoxia inducible factor 1 subunit alpha): ExTRI2; PMID 37478146
- IHH (Indian hedgehog signaling molecule): ExTRI2; PMID 18206867
- IL7R (interleukin 7 receptor): ExTRI2; PMID 22427636
- KLF1 (KLF transcription factor 1): GEREDB; PMID 11018012, 9778250
- NOTCH1 (notch receptor 1): ExTRI2; PMID 18206867
- PLAG1 (PLAG1 zinc finger): ExTRI2; PMID 15923603
- PTCH1 (patched 1): ExTRI2; PMID 26959361
- RAB18 (RAB18, member RAS oncogene family): GEREDB; PMID 19033529
- TEK (TEK receptor tyrosine kinase): ExTRI2; PMID 18206867

Repressed targets (8):
- CDKN1A (cyclin dependent kinase inhibitor 1A): ExTRI2; PMID 20351180, 20935679
- GLI3 (GLI family zinc finger 3): ExTRI2; PMID 37805104
- HTR1A (5-hydroxytryptamine receptor 1A): ExTRI2; PMID 27914010
- MAD2L2 (mitotic arrest deficient 2 like 2): ExTRI2; PMID 32004442
- NANOG (Nanog homeobox): ExTRI2 (0 up, 3 down); PMID 19785031, 26952987
- PRDM1 (PR/SET domain 1): ExTRI2; PMID 25646472
- SMARCE1 (SWI/SNF related BAF chromatin remodeling complex subunit E1): ExTRI2 (1 up, 1 down); PMID 16199878, 20829358
- TP53 (tumor protein p53): ExTRI2; PMID 20935679

Targets with no sign in the literature, given a positive sign by the database's default rules (9):
- OPRM1 (opioid receptor mu 1): ExTRI2; PMID 20385708
- ESR1 (estrogen receptor 1): ExTRI2; PMID 20215511
- ARG1 (arginase 1): ExTRI2; PMID 26147219
- CDC42EP4 (CDC42 effector protein 4): ExTRI2; PMID 30240734
- FOXN4 (forkhead box N4): ExTRI2; PMID 30240734
- NEUROD2 (neuronal differentiation 2): ExTRI2; PMID 36993720, 38128548
- HSP90AB1 (heat shock protein 90 alpha family class B member 1): ExTRI2; PMID 35368874
- PMAIP1 (phorbol-12-myristate-13-acetate-induced protein 1): ExTRI2; PMID 32847975
- MAB21L2 (mab-21 like 2): ExTRI2; PMID 36993720, 38128548

Regulator: SMARCC1 (SWI/SNF related BAF chromatin remodeling complex subunit C1)
